NCBP2: innate immunity interactions
Curated in InnateDB. Organism: Homo sapiens.

- BMI1 physically associates with NCBP2 (physical association). coimmunoprecipitation, epithelial cell, prostate gland, PMID 24457600